Organism: Homo sapiens
Source: CORUM
Cell line: HEK293 cells
Purification: coimmunoprecipitation
Reference: PMID 27901063

Subunits (2):
- ADRA2B (adrenoceptor alpha 2B): Alpha-2B adrenergic receptor
- GGA2 (golgi associated, gamma adaptin ear containing, ARF binding protein 2): ADP-ribosylation factor-binding protein GGA2

Complex: ADRA2B-GGA2 complex
ADP ribosylation factor-binding proteins 1 and 2 (GGA1 and GGA2) regulate the cell surface transport of alpha-2B adrenergic receptor (PMID: 27901063).
Functions: intracellular protein transport; G protein-coupled receptor signaling pathway; adrenergic receptor signaling pathway
